Gap-filling DNA repair synthesis and ligation in GG-NER
Signed pathway graph from Reactome. Organism: Homo sapiens.
Genes (1): LIG1

- LIG1 activates or gives rise to (+) LIG1